ATM
Saccharomyces cerevisiae, iPTMnet

Note: the organism is that of the substrates

Substrates (phosphorylation sites) (14):
- SPT7 (SAGA histone acetyltransferase complex subunit SPT7): T78 (UniProt); PMID 18407956
- YSH1 (cleavage polyadenylation factor subunit YSH1): S517 (UniProt); PMID 18407956
- HSP12 (lipid-binding protein HSP12): S21 (UniProt); PMID 17287358
- SPN1 (transcription factor SPN1): S23 (UniProt); PMID 17330950
- ASG1 (Asg1p): S166 (UniProt); PMID 18407956
- TRM8 (tRNA (guanine46-N7)-methyltransferase): S7 (UniProt); PMID 18407956
- CBF1 (Cbf1p): S45 (UniProt); PMID 18407956
- VMA2 (H(+)-transporting V1 sector ATPase subunit B): S511 (UniProt); PMID 17330950
- MLH1 (mismatch repair ATPase MLH1): S441 (UniProt); PMID 18407956
- SUM1 (Sum1p): S712 (UniProt); PMID 19779198
- RFA1 (replication factor A subunit protein RFA1): S178 (UniProt); PMID 18407956
- SLX4 (Slx4p): S289 (UniProt); S329 (UniProt); T72 (UniProt); PMID 17636031
- ENP1 (snoRNA-binding rRNA-processing protein ENP1): S172 (UniProt); PMID 18407956
- DPB4 (DNA polymerase epsilon noncatalytic subunit): S183 (UniProt); PMID 18407956
